MNXR199303: enoyl-[acyl-carrier-protein] reductase (NADH)

Reaction: NADH + a trans-2-enoyl-[acyl-carrier protein] = an acyl-[acyl-carrier protein] + NAD(+)
Not balanced or not checked.
Compounds:
- NADH (MNXM10; chebi:57945), C21H27N7O14P2, charge -2, SMILES NC(=O)C1=CN([C@@H]2O[C@H](COP(=O)([O-])OP(=O)([O-])OC[C@H]3O[C@@H](N4C=NC5=C4N=CN=C5N)[C@H](O)[C@@H]3O)[C@@H](O)[C@H]2O)C=CC1
- a trans-2-enoyl-[acyl-carrier protein] (MNXM162559; metacycM:TRANS-D2-ENOYL-ACP), C18H28N3O9PS*3, charge -1, SMILES [*]C/C=C/C(=O)SCCNC(=O)CCNC(=O)[C@H](O)C(C)(C)COP(=O)([O-])OC[C@H](N[*])C([*])=O
- an acyl-[acyl-carrier protein] (MNXM729093; metacycM:ACYL-ACP), C15H24N3O9PS*3, charge -1, SMILES [*]N[C@@H](COP(=O)([O-])OCC(C)(C)[C@@H](O)C(=O)NCCC(=O)NCCSC([*])=O)C([*])=O
- NAD(+) (MNXM8; chebi:57540), C21H26N7O14P2, charge -1, SMILES NC(=O)C1=CC=C[N+]([C@@H]2O[C@H](COP(=O)([O-])OP(=O)([O-])OC[C@H]3O[C@@H](N4C=NC5=C4N=CN=C5N)[C@H](O)[C@@H]3O)[C@@H](O)[C@H]2O)=C1
EC numbers: 1.3.1.9 (enoyl-[acyl-carrier-protein] reductase (NADH))

The same reaction in each source database:
- MetaCyc 1.3.1.9-RXN: an acyl-[acyl-carrier protein] + NAD+ <= a trans-2-enoyl-[acyl-carrier protein] + NADH + H+
